# yhcO

Organism: Escherichia coli K-12 MG1655
Source: RegulonDB 14.5
Location: 3385857-3386129, reverse strand
Promoter sequences: the transcription start is the capital letter

Genes in order:
1. yhcO (b3239): putative barnase inhibitor

Transcription units:
- yhcO; activated by ppGpp. Weak evidence.
